EC 2.3.1.20: diacylglycerol O-acyltransferase (BRENDA) (part 7 of 10)
Reaction: acyl-CoA + 1,2-diacyl-sn-glycerol = CoA + triacylglycerol

Arroyo-Caro, J.A ; Manas-Fernandez, A.; Alonso, D.L.; Garcia-Maroto, F. Type I diacylglycerol acyltransferase (MtDGAT1) from Macadamia tetraphylla cloning, characterization, and impact of Its heterologous expression on triacylglycerol composition in yeast (2016), J. Agric. Food Chem., 64, 277-285 .
Organisms: Macadamia tetraphylla
Protein: A0A0U3E0G8
Natural substrates and products: acyl-CoA + 1,2-diacyl-sn-glycerol -> CoA + 1,2,3-triacylglycerol
Substrates and products: the enzyme MtDGAT1 has a substrate preference for monounsaturated over polyunsaturated fatty acids
Function: evolution (enzyme MtDGAT1 belongs to the DGAT1 family); relevant is the presence of the acyl-CoA binding signature R122-G141 close to residues R156-N161 that have been involved in the active site and a DAG/phorbol ester binding motif. Two amino acid changes, G155 and T152, are found in MtDGAT1 within the putative acyl-CoA binding domain, replacing the highly conserved Ala and Ser residues that might affect acyl specificity of the enzyme. A previously reported leucine zipper motif is also found; physiological function (type I diacylglycerol acyltransferase (MtDGAT1) is involved in triacylglycerol (TAG) biosynthesis and may contribute to biochemical mechanisms determining the particular fatty acid composition of Macadamia oil. Major contribution of DGAT enzymes to TAG biosynthesis in seed plants)
Localisation: endoplasmic reticulum membrane
Source tissue: cotyledon; tissue expression analysis by semiquantitative RT-PCR, ubiquitous expression is observed among different vegetative organs of the plant, although it seems to be higher in developing seeds and particularly in germinating seed cotyledons; seed (developing)
Subunits: the enzyme protein structure is composed of a strongly hydrophilic N-terminal region of about 120 amino acids in MtDGAT1 followed by a long hydrophobic stretch (ca. 400 residues) with a predicted arrangement of 9-10 transmembrane helices that are likely to anchor the protein to the endoplasmic reticulum (ER) membrane
Cloning: gene DGAT1, DNA and amino acid sequence determination and analysis, sequence comparisons and phylogenetic tree, semiquantitative RT-PCR enzym expression analysis, functional recombinant expression in TAG-deficient Saccharomyces cerevisiae mutant strain H1246 and complementation, lipid analysis, overview
Application: biotechnology (evaluation of the possibility of using the enzyme in biotechnological approaches where a reduction of polyunsaturated fatty acids in the oil is desired)
Names used: MtDGAT1; type 1 acyl-CoA:diacylglycerol acyltransferase; type I diacylglycerol acyltransferase

Hatanaka, T.; Serson, W.; Li, R.; Armstrong, P.; Yu, K.; Pfeiffer, T.; Li, X.L.; Hildebrand, D. A Vernonia diacylglycerol acyltransferase can increase renewable oil production (2016), J. Agric. Food Chem., 64, 7188-7194 .
Organisms: Arabidopsis thaliana, Euphorbia lagascae, Glycine max, Vernonia galamensis
Protein: DGAT1 (Q9SLD2) [Arabidopsis thaliana]; ElDGAT1A (T2HV99) [Euphorbia lagascae]; DGAT1B (I1MSF2), DGAT1A (Q5GKZ7) (DGAT1B (I1MSF2): cv. Jack; DGAT1A (Q5GKZ7): cv. Jack) [Glycine max]; DGAT1A (B1NM15), DGAT1B (B1NM16) [Vernonia galamensis]
Natural substrates and products: acyl-CoA + 1,2-diacyl-sn-glycerol -> CoA + 1,2,3-triacylglycerol [Glycine max, Arabidopsis thaliana, Vernonia galamensis, Euphorbia lagascae]
Substrates and products: linoleoyl-CoA + 1,2-dioleoyl-sn-glycerol -> CoA + 1,2-dioleoyl-3-linoleoylglycerol [Glycine max, Arabidopsis thaliana, Vernonia galamensis, Euphorbia lagascae]
Function: fatty acid composition of high-oil lines and cultivar Jack wild-type soybean seed oil, overview [Glycine max]
Localisation: microsome [Glycine max, Arabidopsis thaliana, Vernonia galamensis, Euphorbia lagascae]
Source tissue: seed [Glycine max, Arabidopsis thaliana, Vernonia galamensis, Euphorbia lagascae]
pH optimum: 7.1 (assay at) [Glycine max, Arabidopsis thaliana, Vernonia galamensis, Euphorbia lagascae]
Temperature optimum: 30 °C (assay at) [Glycine max, Arabidopsis thaliana, Vernonia galamensis, Euphorbia lagascae]
Cloning: gene DGAT1A, recombinant expression of isozyme AtDGAT1A in Saccharomyces cerevisiae strain INVSc1 microsomes, very low expression level, lipid analyses, overview [Arabidopsis thaliana]; gene DGAT1A, recombinant expression of isozyme ElDGAT1A in Spodoptera frugiperda Sf9 insect cells via recombinant baculovirus transfection method, lipid analyses, overview [Euphorbia lagascae]; gene DGAT1A, recombinant expression of isozyme GmDGAT1A in Saccharomyces cerevisiae strain INVSc1 microsomes, and in Spodoptera frugiperda Sf9 insect cells via recombinant baculovirus transfection method, low expression level, lipid analyses, overview [Glycine max]; gene DGAT1A, recombinant expression of isozyme VgDGAT1A in Saccharomyces cerevisiae strain INVSc1 microsomes, and in Spodoptera frugiperda Sf9 insect cells via recombinant baculovirus transfection method, lipid analyses, overview [Vernonia galamensis]; gene DGAT1B, recombinant expression of isozyme GmDGAT1B in Spodoptera frugiperda Sf9 insect cells via recombinant baculovirus transfection method, lipid analyses, overview [Glycine max]; gene DGAT1B, recombinant expression of isozyme VgDGAT1B in Saccharomyces cerevisiae strain INVSc1 microsomes, and in Spodoptera frugiperda Sf9 insect cells via recombinant baculovirus transfection method, lipid analyses, overview [Vernonia galamensis]
Application: biofuel production (Vernonia diacylglycerol acyltransferase can increase renewable oil production) [Vernonia galamensis]
Names used: AtDGAT1A [Arabidopsis thaliana]; DGAT [Glycine max, Arabidopsis thaliana, Vernonia galamensis, Euphorbia lagascae]; diacylglycerol acyltransferase [Glycine max, Arabidopsis thaliana, Vernonia galamensis, Euphorbia lagascae]; ElDGAT1A [Euphorbia lagascae]; GmDGAT1A [Glycine max]; GmDGAT1B [Glycine max]; VgDGAT1A [Vernonia galamensis]; VgDGAT1B [Vernonia galamensis]

Xu, Y.; Falarz, L.; Chen, G. Characterization of type-2 diacylglycerol acyltransferases in the green microalga Chromochloris zofingiensis (2019), J. Agric. Food Chem., 67, 291-298 .
Organisms: Chromochloris zofingiensis
Protein: A0A411PNH6, A0A411PNL0
Natural substrates and products: acyl-CoA + 1,2-diacyl-sn-glycerol -> CoA + 1,2,3-triacylglycerol
Substrates and products: isozyme CzDGAT2C displays typical DGAT activity; isozyme CzDGAT2C displays typical DGAT activity, substrate specificity of isozyme CzDGAT2C, overview; oleoyl-CoA + 1,2-diacyl-sn-glycerol -> CoA + 1,2-diacyl-3-oleoyl-glycerol
KM: Michaelis-Menten kinetics; 0.00307 mM for oleoyl-CoA (isozyme CzDGAT2C, pH 7.4, 30°C)
Function: comparison and analysis of functional motifs and evolutionary relationships of DGAT2s, protein-protein interaction analysis among CzDGAT2s, overview. N- and C-terminals are important for the enzyme activity of isozyme CzDGAT2C. Membrane yeast two-hybrid assay reveals a possible DGAT2 activity modulation via the formation of homodimer/heterodimer among different DGAT2 isoforms
Localisation: microsome
Variants: when CzDGAT2s are individually expressed in a TAG-deficient Saccharomyces cerevisiae mutant strain H1246, only CzDGAT2C can restore the TAG biosynthesis and complement the strain; when CzDGAT2s are individually expressed in a TAG-deficient Saccharomyces cerevisiae mutant strain, only CzDGAT2C can restore the TAG biosynthesis and complement the strain
Subunits: isozyme CzDGAT2C contains a short N-terminal hydrophilic tail (3 amino acid), followed by 2 adjacent transmembrane domains (positions 4-23 and 30-52) and a large C-terminal hydrophilic fragment
pH optimum: 7.4 (assay at)
Temperature optimum: 37 °C (assay at)
Cloning: recombinant expression in TAG-deficient Saccharomyces cerevisiae mutant strain H1246 in microsomes; recombinant expression of CzDGAT2 isozymes in TAG-deficient Saccharomyces cerevisiae mutant strain H1246 in microsomes
Purification: preparation of TAG-deficient Saccharomyces cerevisiae mutant strain H1246 in microsomes with recombinant CzDGAT2 isozymes
Names used: CzDGAT2; CzDGAT2A; CzDGAT2B; CzDGAT2C; CzDGAT2D; CzDGAT2E; CzDGAT2F; CzDGAT2G; DGAT1A; DGAT1B; type-2 diacylglycerol acyltransferase

Xu, Y.; Chen, G.; Greer, M.S.; Caldo, K.M.P.; Ramakrishnan, G.; Shah, S.; Wu, L.; Lemieux, M.J.; Ozga, J.; Weselake, R.J. Multiple mechanisms contribute to increased neutral lipid accumulation in yeast producing recombinant variants of plant diacylglycerol acyltransferase 1 (2017), J. Biol. Chem., 292, 17819-17831 .
Organisms: Brassica napus, Camelina sativa
Protein: DGAT1-4 (Q9M4V2) [Brassica napus]; A0A1S6PTV7 [Camelina sativa]
Natural substrates and products: acyl-CoA + 1,2-diacyl-sn-glycerol -> CoA + 1,2,3-triacylglycerol [Brassica napus, Camelina sativa]
Substrates and products: acyl-CoA + 1,2-diacyl-sn-glycerol -> CoA + 1,2,3-triacylglycerol [Brassica napus, Camelina sativa]; oleoyl-CoA + 1,2-oleoyl-sn-glycerol -> CoA + 1,2,3-trioleoylglycerol [Brassica napus, Camelina sativa]
Metals and ions: Mg2+ required [Brassica napus, Camelina sativa]
Inhibitors (-): oleoyl-CoA substrate inhibition [Brassica napus, Camelina sativa]
Function: sequence alignment of DGAT1 reveals that the PTMD9 is conserved in many plant species [Brassica napus, Camelina sativa]
Localisation: endoplasmic reticulum membrane [Brassica napus, Camelina sativa]; microsome [Brassica napus, Camelina sativa]
Variants: F449C site-directed mutagenesis [Brassica napus]; I144F site-directed mutagenesis [Camelina sativa]; I447F site-directed mutagenesis [Brassica napus]; I466F site-directed mutagenesis [Camelina sativa]; K289N site-directed mutagenesis [Brassica napus]; L441P site-directed mutagenesis [Brassica napus]; L460P site-directed mutagenesis [Camelina sativa]; L460P/I466F site-directed mutagenesis [Camelina sativa]; directed evolution of Brassica napus DGAT1 (BnaDGAT1) shows that one of the regions where amino acid residue substitutions lead to higher performance in BnaDGAT1 is in the ninth predicted transmembrane domain (PTMD9), generation of analogous mutant variants of Camelina sativa with amino acid residue substitutions in PTMD9, knock-in phenotypes, overview Camelina sativa [Camelina sativa]; directed evolution of Brassica napus DGAT1 (BnaDGAT1) shows that one of the regions where amino acid residue substitutions lead to higher performance in BnaDGAT1 is in the ninth predicted transmembrane domain (PTMD9), generation of several BnaDGAT1 variants with amino acid residue substitutions in PTMD9, knock-in phenotypes, overview Brassica napus [Brassica napus]; V125F site-directed mutagenesis [Brassica napus]
Temperature optimum: 30 assay at [Brassica napus]
Cloning: phylogenetic analysis, quantitative RT-PCR expression analysis, recombinant expression of wild-type and mutant enzymes in Saccharomyces cerevisiae strain delta4 [Brassica napus, Camelina sativa]
Names used: BnaDGAT1 [Brassica napus]; CsDGAT1B [Camelina sativa]; DGAT1 [Brassica napus, Camelina sativa]; DGAT1-4 [Brassica napus]; DGAT1.a [Brassica napus]; diacylglycerol acyltransferase 1 [Brassica napus, Camelina sativa]
KM (mM): Michaelis-Menten kinetics [Brassica napus, Camelina sativa]; 0.0005 oleoyl-CoA pH 7.4, 30°C, recombinant mutant L460P/I466F [Camelina sativa]; 0.00071 oleoyl-CoA pH 7.4, 30°C, recombinant mutant L460P [Camelina sativa]; 0.00076 oleoyl-CoA pH 7.4, 30°C, recombinant wild-type enzyme [Camelina sativa]; 0.00099 oleoyl-CoA pH 7.4, 30°C, recombinant mutant I466F [Camelina sativa]; 0.0013 oleoyl-CoA pH 7.4, 30°C, recombinant wild-type enzyme [Brassica napus]; 0.00131 oleoyl-CoA pH 7.4, 30°C, recombinant mutant L441P [Brassica napus]; 0.00173 oleoyl-CoA pH 7.4, 30°C, recombinant mutant V125F [Brassica napus]; 0.00178 oleoyl-CoA pH 7.4, 30°C, recombinant mutant I447F [Brassica napus]; 0.00223 oleoyl-CoA pH 7.4, 30°C, recombinant mutant F449C [Brassica napus]; 0.00224 oleoyl-CoA pH 7.4, 30°C, recombinant mutant I144F [Camelina sativa]
pH Optimum: 7.4 assay at [Brassica napus]
Ki (mM): 0.00288 oleoyl-CoA pH 7.4, 30°C, recombinant mutant I144F [Camelina sativa]; 0.00722 oleoyl-CoA pH 7.4, 30°C, recombinant wild-type enzyme [Camelina sativa]; 0.00751 oleoyl-CoA pH 7.4, 30°C, recombinant mutant I466F [Camelina sativa]; 0.01115 oleoyl-CoA pH 7.4, 30°C, recombinant mutant V125F [Brassica napus]; 0.01161 oleoyl-CoA pH 7.4, 30°C, recombinant mutant L460P/I466F [Camelina sativa]; 0.01342 oleoyl-CoA pH 7.4, 30°C, recombinant wild-type enzyme [Brassica napus]; 0.015 oleoyl-CoA pH 7.4, 30°C, recombinant mutant I447F [Brassica napus]; 0.01825 oleoyl-CoA pH 7.4, 30°C, recombinant mutant F449C [Brassica napus]; 0.04864 oleoyl-CoA pH 7.4, 30°C, recombinant mutant L460P [Camelina sativa]; 0.08937 oleoyl-CoA pH 7.4, 30°C, recombinant mutant L441P [Brassica napus]

Li, D.W.; Cen, S.Y.; Liu, Y.H.; Balamurugan, S.; Zheng, X.Y.; Alimujiang, A.; Yang, W.D.; Liu, J.S.; Li, H.Y. A type 2 diacylglycerol acyltransferase accelerates the triacylglycerol biosynthesis in heterokont oleaginous microalga Nannochloropsis oceanica (2016), J. Biotechnol., 229, 65-71 .
Organisms: Nannochloropsis oceanica, Nannochloropsis oceanica CCAP 849/10
Protein: A0A191M6B9 (formerly CCMP1779) [Nannochloropsis oceanica, Nannochloropsis oceanica CCAP 849/10]
Natural substrates and products: acyl-CoA + 1,2-diacyl-sn-glycerol -> CoA + 1,2,3-triacylglycerol [Nannochloropsis oceanica, Nannochloropsis oceanica CCAP 849/10]
Function: physiological function (the type 2 diacylglycerol acyltransferase accelerates the triacylglycerol biosynthesis in heterokont oleaginous microalga Nannochloropsis oceanica) [Nannochloropsis oceanica]
Variants: generation of DGAT2 overexpressing cells of Nannochloropsis oceanica, expression analysis and lipid content determination, overview. The introduced transgene DGAT2 is successfully integrated,transcribed and translated in the transformed algal cells. The overexpressed DGAT2 does not have apparent effects on the growth and biomass accumulation of the engineered microalgae, analysis of neutral lipid content. There is a variation in terms of fatty acid composition between the engineered and wild-type cells. Saturated fatty acid (SFAs) content is significantly increased by 53.1% in engineered lines compared to wild-type. On the other hand,monounsaturated fatty acids (MUFAs) decrease by 52.9% in engineered cells. Similarly, polyunsaturated fatty acids (PUFAs) show an apparent decrease of 74.6%, including arachidonic acid (C20:4) and EPA (C20:5) in engineered cells [Nannochloropsis oceanica]
Subunits: x * 43000, recombinant FLAG-tagged enzyme, SDS-PAGE [Nannochloropsis oceanica]
Cloning: gene DGAT2, DNA and amino acid sequence determination and analysis, genetic structure, sequence comparisons, and phylogenetic analysis, recombinant overexpression of FLAG-tagged enzyme DGAT2 in Nannochloropsis oceanica cells, real-time quantitative PCR expression analysis [Nannochloropsis oceanica]
Names used: 2 diacylglycerol acyltransferase [Nannochloropsis oceanica]; DGAT2 [Nannochloropsis oceanica]

Jeennor, S.; Veerana, M.; Anantayanon, J.; Panchanawaporn, S.; Chutrakul, C.; Laoteng, K. Diacylglycerol acyltransferase 2 of Mortierella alpina with specificity on long-chain polyunsaturated fatty acids a potential tool for reconstituting lipids with nutritional value (2017), J. Biotechnol., 263, 45-51 .
Organisms: Mortierella alpina, Mortierella alpina ATCC 32222
Protein: A0A2D2CI94 (synthetic gene, codon-optimized, following the sequence (UniProt A0A2D2CI94) of the wild-type gene of MaDGAT2) [Mortierella alpina]; A0A2D2CI94 [Mortierella alpina ATCC 32222]
Natural substrates and products: acyl-CoA + 1,2-diacyl-sn-glycerol -> CoA + 1,2,3-triacylglycerol [Mortierella alpina, Mortierella alpina ATCC 32222]
Substrates and products: arachidonoyl-CoA + 1,2-diacyl-sn-glycerol -> CoA + 1,2-diacyl-3-arachidnoylglycerol [Mortierella alpina, Mortierella alpina ATCC 32222]; dihomo gamma-linolenoyl-CoA + 1,2-diacyl-sn-glycerol -> CoA + 1,2-diacyl-3-dihomo-gamma-linolenoylglycerol [Mortierella alpina, Mortierella alpina ATCC 32222]; gamma-linolenoyl-CoA + 1,2-diacyl-sn-glycerol -> CoA + 1,2-diacyl-3-gamma-linolenoylglycerol [Mortierella alpina, Mortierella alpina ATCC 32222]; linoleoyl-CoA + 1,2-diacyl-sn-glycerol -> CoA + 1,2-diacyl-3-linoleoylglycerol [Mortierella alpina]; substrate specificity study, overview. The enzyme expressed in yeast mutant cells has a broad specificity on saturated and unsaturated fatty acid substrates for esterification into triacylglycerol (TAG). TAG fraction of the codon-optimized mMaDGAT2 transformant contains endogenous saturated fatty acids (C16:0 and C18:0) and monounsaturated fatty acids (palmitoleic acid; C16:1DELTA9 and oleic acid; C18:1DELTA9) as major proportions, which is a usual fatty acid profile of Saccharomyces cerevisiae. Medium-chain saturated fatty acids with 15- to 18-carbon atoms are substrates for mMaDGAT2. n-6 polyunsaturated fatty acids (PUFAs), linoleic acid, gamma-linolenic acid, dihomo gamma-linolenic and arachidonic acid, are highly accumulated in TAG fraction of the mMaDGAT2 culture as compared to the n-3 PUFAs (alpha-linolenic and docosahexaenoic acid) except for C20:5 n-3 (eicosapentaenoic acid). Similar results are also obtained in the cultures fed with mixtures of n-3 PUFAs, demonstrating that mMaDGAT2 prefers eicosapentaenoic acid over gamma-linolenic and docosahexaenoic acid, respectively [Mortierella alpina]; substrate specificity study, overview. The recombinant enzyme expressed in yeast mutant cells has a broad specificity on saturated and unsaturated fatty acid substrates with different position and number of double bonds in their acyl chains for esterification into triacylglycerol (TAG). The n-6 polyunsaturated fatty acids (PUFAs) with 18 and 20 carbon atoms, including linoleic acid, gamma-linolenic acid, dihomo gamma-linolenic acid (DGLA ) and arachidonic acid are incorporated into the TAG fraction in recombinantly expressing yeast cells. Among n-3 PUFAs tested, the MaDGAT2 enzyme prefers eicosapentaenoic acid (EPA) substrate regarding its highly proportion found in the TAG fraction. DGLA and EPA can be efficiently used as substrates by MaDGAT2 [Mortierella alpina, Mortierella alpina ATCC 32222]
Function: physiological function (the MaDGAT2 gene encodes diacylglycerol acyltransferase 2, which is involved in the biosynthesis of neutral lipids and formation of lipid particle) [Mortierella alpina]
Temperature optimum: 30 °C (in vivo assay at) [Mortierella alpina]
Cloning: gene DGAT2B, DNA and amino acid sequence determination and analysis, sequence comparisons and phylogenetic analysis, subcloning in Escherichia coli strain DH5alpha, recombinant expression of wild-type (MaDGAT2) Mortierella alpina gene in and complementation of Saccharomyces cerevisiae strain H1246 defective in synthesis of neutral lipid, lipid analysis of the lipid content of the recombinant culture harboring MaDGAT2 gene [Mortierella alpina]; gene mMaDGAT2B, subcloning in Escherichia coli strain DH5alpha, synthetic gene after codon-optimization, recombinant expression of codon-optimized (mMaDGAT2) Mortierella alpina gene in and complementation of Saccharomyces cerevisiae strain H1246 defective in synthesis of neutral lipid, lipid analysis of the lipid content of the recombinant culture harboring mMaDGAT2 gene [Mortierella alpina]
Names used: DGAT2b [Mortierella alpina]; diacylglycerol acyltransferase [Mortierella alpina]; MaDGAT2 [Mortierella alpina]; mMaDGAT2 [Mortierella alpina]

Hong, D.J.; Jung, S.H.; Kim, J.; Jung, D.; Ahn, Y.G.; Suh, K.H.; Min, K.H. Synthesis and biological evaluation of novel thienopyrimidine derivatives as diacylglycerol acyltransferase 1 (DGAT-1) inhibitors (2020), J. Enzyme Inhib. Med. Chem., 35, 227-234 .
Organisms: Canis lupus familiaris, Homo sapiens, Mus musculus, Rattus norvegicus
Protein: E2RDN4 [Canis lupus familiaris]; DGAT1 (O75907) [Homo sapiens]; Dgat1 (Q9Z2A7) [Mus musculus]; Dgat1 (Q9ERM3) [Rattus norvegicus]
Natural substrates and products: acyl-CoA + 1,2-diacyl-sn-glycerol -> CoA + 1,2,3-triacylglycerol [Mus musculus, Homo sapiens, Canis lupus familiaris, Rattus norvegicus]
Metals and ions: Mg2+ (required) [Mus musculus, Homo sapiens, Canis lupus familiaris, Rattus norvegicus]
Inhibitors (-): (1R,2R)-2-[4'-[(phenylcarbamoyl)amino][1,1'-biphenyl]-4-carbonyl]cyclopentane-1-carboxylic acid [Homo sapiens]; (4-[4-[4-(2-amino-5-chlorobenzamido)phenyl]thieno[3,2-d]pyrimidin-7-yl]cyclohexyl)acetic acid [Homo sapiens]; (4-[4-[4-(3-chlorobenzamido)phenyl]thieno[3,2-d]pyrimidin-7-yl]cyclohexyl)acetic acid [Homo sapiens]; (4-[4-[4-(5-chloro-2-nitrobenzamido)phenyl]thieno[3,2-d]pyrimidin-7-yl]cyclohexyl)acetic acid [Homo sapiens]; (4-[4-[4-([[2-fluoro-5-(trifluoromethyl)phenyl]carbamoyl]amino)phenyl]thieno[3,2-d]pyrimidin-7-yl]cyclohexyl)acetic acid [Homo sapiens]; 3-(4-[4-[4-(3-chlorobenzamido)phenyl]thieno[3,2-d]pyrimidin-7-yl]cyclohexyl)propanoic acid [Homo sapiens]; 4-[4-(4-[[2-phenyl-5-(trifluoromethyl)-1,3-oxazole-4-carbonyl]amino]phenyl)piperidine-1-carbonyl]cyclohexane-1-carboxylic acid [Homo sapiens]; 4-[4-[4-(3-chlorobenzamido)phenyl]thieno[3,2-d]pyrimidin-7-yl]cyclohexane-1-carboxylic acid [Homo sapiens]; cis-2-(4-(4-(4-(3-(3-chlorophenyl)ureido)phenyl)thieno[3,2-d]pyrimidin-7-yl)cyclohexyl)acetate [Canis lupus familiaris, Homo sapiens, Mus musculus, Rattus norvegicus]; cis-2-(4-(4-(4-(3-(3-chlorophenyl)ureido)phenyl)thieno[3,2-d]pyrimidin-7-yl)cyclohexyl)acetic acid [Homo sapiens]; methyl 2-(4-(4-(4-((tert-butoxycarbonyl)amino)phenyl)thieno[3,2-d]pyrimidin-7-yl)cyclohex-3-en-1-yl)acetate [Homo sapiens]; methyl 2-(4-(4-(4-((tert-butoxycarbonyl)amino)phenyl)thieno[3,2-d]pyrimidin-7-yl)cyclohexyl) acetate [Homo sapiens]; methyl 2-(4-(4-(4-(3-(3-chlorophenyl)ureido)phenyl)thieno[3,2-d]pyrimidin-7-yl)cyclohexyl)acetate [Homo sapiens]; methyl 2-(4-(4-(4-aminophenyl)thieno[3,2-d]pyrimidin-7-yl)cyclohexyl)acetate [Homo sapiens]; methyl cis-2-(4-(4-(4-(3-(3-chlorophenyl)ureido)phenyl)thieno[3,2-d]pyrimidin-7-yl)cyclohexyl)acetate [Homo sapiens]; methyl trans-2-(4-(4-(4-(3-(3-chlorophenyl)ureido)phenyl)thieno[3,2-d]pyrimidin-7-yl)cyclohexyl)acetate [Homo sapiens]; in vivo inhibitory activity thieno[3,2-d]pyrimidine derivatives against diacylglycerol acyltransferase 1 (DGAT-1) and effects on microsomes and cytochrome P-450, overview [Canis lupus familiaris, Mus musculus, Rattus norvegicus]; a series of thieno[3,2-d]pyrimidine derivatives are synthesized and their inhibitory effects against diacylglycerol acyltransferase 1 (DGAT-1) are assessed [Homo sapiens]; tert-butyl (4-(7-bromothieno[3,2-d]pyrimidin-4-yl)phenyl)carbamate [Homo sapiens]; trans-2-(4-(4-(4-(3-(3-chlorophenyl)ureido)phenyl)thieno[3,2-d]pyrimidin-7-yl)cyclohexyl)acetate [Homo sapiens]; trans-2-(4-(4-(4-(3-(3-chlorophenyl)ureido)phenyl)thieno[3,2-d]pyrimidin-7-yl)cyclohexyl)acetic acid [Homo sapiens]; [(1r,4r)-4-(4-[[5-(3,4-difluoroanilino)-1,3,4-oxadiazole-2-carbonyl]amino]phenyl)cyclohexyl]acetic acid [Homo sapiens]; [(1r,4r)-4-[4-(4-amino-5-oxo-7,8-dihydropyrimido[5,4-f][1,4]oxazepin-6(5H)-yl)phenyl]cyclohexyl]acetic acid [Homo sapiens]; [(1r,4r)-4-[4-(5-[[6-(trifluoromethyl)pyridin-3-yl]amino]pyridin-2-yl)phenyl]cyclohexyl]acetic acid [Canis lupus familiaris, Homo sapiens, Mus musculus, Rattus norvegicus]; [4-(4-[4-[(naphthalene-2-carbonyl)amino]phenyl]thieno[3,2-d]pyrimidin-7-yl)cyclohexyl]acetic acid [Homo sapiens]; [4-[4-(4-[[(3-chlorophenyl)carbamoyl]amino]phenyl)thieno[3,2-d]pyrimidin-7-yl]cyclohexyl]acetic acid [Homo sapiens]; [4-[4-(4-[[(4-chloropyridin-2-yl)carbamoyl]amino]phenyl)thieno[3,2-d]pyrimidin-7-yl]cyclohexyl]acetic acid [Homo sapiens]; [4-[4-(4-[[(5-bromopyridin-3-yl)carbamoyl]amino]phenyl)thieno[3,2-d]pyrimidin-7-yl]cyclohexyl]acetic acid [Homo sapiens]; [4-[4-(4-[[2-phenyl-5-(trifluoromethyl)-1,3-oxazole-4-carbonyl]amino]phenyl)thieno[3,2-d]pyrimidin-7-yl]cyclohexyl]acetic acid [Homo sapiens]; [4-[4-(4-[[6-(trifluoromethyl)pyridine-3-carbonyl]amino]phenyl)thieno[3,2-d]pyrimidin-7-yl]cyclohexyl]acetic acid [Homo sapiens]
IC50: 0.000121 mM for [4-[4-(4-[[(3-chlorophenyl)carbamoyl]amino]phenyl)thieno[3,2-d]pyrimidin-7-yl]cyclohexyl]acetic acid (pH 7.4, 25°C, recombinant enzyme in microsomes of Spodoptera frugiperda cells) [Homo sapiens]; 0.000152 mM for [4-[4-(4-[[2-phenyl-5-(trifluoromethyl)-1,3-oxazole-4-carbonyl]amino]phenyl)thieno[3,2-d]pyrimidin-7-yl]cyclohexyl]acetic acid (pH 7.4, 25°C, recombinant enzyme in microsomes of Spodoptera frugiperda cells) [Homo sapiens]; 0.000157 mM for [(1r,4r)-4-[4-(5-[[6-(trifluoromethyl)pyridin-3-yl]amino]pyridin-2-yl)phenyl]cyclohexyl]acetic acid (pH 7.4, 25°C) [Homo sapiens]; 0.000276 mM for (4-[4-[4-(3-chlorobenzamido)phenyl]thieno[3,2-d]pyrimidin-7-yl]cyclohexyl)acetic acid (pH 7.4, 25°C, recombinant enzyme in microsomes of Spodoptera frugiperda cells) [Homo sapiens]; 0.000326 mM for (4-[4-[4-(2-amino-5-chlorobenzamido)phenyl]thieno[3,2-d]pyrimidin-7-yl]cyclohexyl)acetic acid (pH 7.4, 25°C, recombinant enzyme in microsomes of Spodoptera frugiperda cells) [Homo sapiens]; 0.000351 mM for (4-[4-[4-([[2-fluoro-5-(trifluoromethyl)phenyl]carbamoyl]amino)phenyl]thieno[3,2-d]pyrimidin-7-yl]cyclohexyl)acetic acid (pH 7.4, 25°C, recombinant enzyme in microsomes of Spodoptera frugiperda cells) [Homo sapiens]; 0.000398 mM for [4-(4-[4-[(naphthalene-2-carbonyl)amino]phenyl]thieno[3,2-d]pyrimidin-7-yl)cyclohexyl]acetic acid (pH 7.4, 25°C, recombinant enzyme in microsomes of Spodoptera frugiperda cells) [Homo sapiens]; 0.000409 mM for 3-(4-[4-[4-(3-chlorobenzamido)phenyl]thieno[3,2-d]pyrimidin-7-yl]cyclohexyl)propanoic acid (pH 7.4, 25°C, recombinant enzyme in microsomes of Spodoptera frugiperda cells) [Homo sapiens]; 0.001 mM for (4-[4-[4-(5-chloro-2-nitrobenzamido)phenyl]thieno[3,2-d]pyrimidin-7-yl]cyclohexyl)acetic acid (above, pH 7.4, 25°C) [Homo sapiens]; 0.001 mM for 4-[4-[4-(3-chlorobenzamido)phenyl]thieno[3,2-d]pyrimidin-7-yl]cyclohexane-1-carboxylic acid (above, pH 7.4, 25°C) [Homo sapiens]; 0.001 mM for [4-[4-(4-[[6-(trifluoromethyl)pyridine-3-carbonyl]amino]phenyl)thieno[3,2-d]pyrimidin-7-yl]cyclohexyl]acetic acid (above, pH 7.4, 25°C) [Homo sapiens]; 1 mM for [4-[4-(4-[[(4-chloropyridin-2-yl)carbamoyl]amino]phenyl)thieno[3,2-d]pyrimidin-7-yl]cyclohexyl]acetic acid (above, pH 7.4, 25°C) [Homo sapiens]; 1 mM for [4-[4-(4-[[(5-bromopyridin-3-yl)carbamoyl]amino]phenyl)thieno[3,2-d]pyrimidin-7-yl]cyclohexyl]acetic acid (above, pH 7.4, 25°C) [Homo sapiens]
Localisation: membrane [Mus musculus, Homo sapiens, Canis lupus familiaris, Rattus norvegicus]
Source tissue: blood plasma [Mus musculus]; brain [Mus musculus]; kidney [Mus musculus]; large intestine [Mus musculus]; liver [Mus musculus]; small intestine [Mus musculus]; spleen [Mus musculus]
pH optimum: 7.4 (assay at) [Mus musculus, Homo sapiens, Canis lupus familiaris, Rattus norvegicus]
Temperature optimum: 25 °C (assay at) [Mus musculus, Homo sapiens, Canis lupus familiaris, Rattus norvegicus]
Cloning: gene DGAT1, recombinant expression of the isozyme in Spodoptera frugiperda Sf9 cells via baculovirus transfection method [Homo sapiens]
Purification: recombinant enzyme DGAT in Spodoptera frugiperda Sf9 cell microsomes [Homo sapiens]; wild-type enzyme DGAT in microsomes [Mus musculus, Canis lupus familiaris, Rattus norvegicus]
Names used: DGAT-1 [Mus musculus, Homo sapiens, Canis lupus familiaris, Rattus norvegicus]; DGAT1 [Mus musculus, Homo sapiens, Canis lupus familiaris, Rattus norvegicus]; diacylglycerol acyltransferase 1 [Mus musculus, Homo sapiens, Canis lupus familiaris, Rattus norvegicus]

Greer, M.S.; Pan, X.; Weselake, R.J. Two clades of type-1 Brassica napus diacylglycerol acyltransferase exhibit differences in acyl-CoA preference (2016), Lipids, 51, 781-786 .
Organisms: Brassica napus
Protein: DGAT1.b (K9LMJ4), DGAT1-4 (Q9M4V2)
Natural substrates and products: acyl-CoA + 1,2-diacyl-sn-glycerol -> CoA + 1,2,3-triacylglycerol
Substrates and products: although the four forms of recombinant microsomal BnaDGAT1 display enhanced specificity for palmitoyl (16:0)-CoA over oleoyl (18:1DELTA9cis, i.e. 18:1), the enzymes exhibit an enhanced selectivity for 18:1-CoA when assayed with a 3:1 ratio of 18:1-CoA to 16:0-CoA. Substrate specificity and selectivity properties of the recombinant enzymes
Function: evolution (phylogeny of these BnaDGAT1 gene forms. Two clades of DGAT1, which appear to have diverged relatively early in Brassicaceae's history, differ in preference for linoleoyl (18:2DELTA9cis12cis, i.e. 18:2-CoA). Phylogenetic analysis)
Cloning: gene BnaDGAT1.a, sequence comparisons and phylogenetic analysis, recombinant expression of tagged enzyme BnaDGAT1.a in Saccharomyces cerevisiae strain H1246, deficient in TAG synthesis; gene BnaDGAT1.b, sequence comparisons and phylogenetic analysis, recombinant expression of tagged enzyme BnaDGAT1.a in Saccharomyces cerevisiae strain H1246, deficient in TAG synthesis
Names used: BnaDGAT1.a; BnaDGAT1.b; DGAT; diacylglycerol acyltransferase

Xu, Y.; Caldo, K.M.P.; Pal-Nath, D.; Ozga, J.; Lemieux, M.J.; Weselake, R.J.; Chen, G. Properties and biotechnological applications of acyl-CoA diacylglycerol acyltransferase and phospholipid diacylglycerol acyltransferase from terrestrial plants and microalgae (2018), Lipids, 53, 663-688 .
Organisms: Arabidopsis thaliana, Arachis hypogaea, Boechera stricta, Chlamydomonas reinhardtii, Phaeodactylum tricornutum, Triadica sebifera, Brassica napus, Caenorhabditis elegans, Cuphea avigera, Cuphea avigera var. pulcherrima, Echium pitardii, Euonymus alatus, Glycine max, Linum usitatissimum, Mus musculus, Nicotiana tabacum, Olea europaea, Ricinus communis, Sesamum indicum, Thraustochytrium aureum, Tropaeolum majus, Umbelopsis ramanniana, Vernicia fordii, Zea mays
Protein: DGAT2 (Q9ASU1), DGAT3 (Q9C5W0), DGAT1 (Q9SLD2) [Arabidopsis thaliana]; A0A0M3SGK9, DGAT3 (Q2KP14) [Arachis hypogaea]; DGAT1.a (K9LL63), DGAT1 (Q9XGR5), DGAT2 (Q9XGV4) (DGAT1.a (K9LL63): isozyme DGAT1.a) [Brassica napus]; dgat-2 (Q9XUW0) [Caenorhabditis elegans]; A0A193DVK9 (var. pulcherrima) [Cuphea avigera]; A0A193DVK9 [Cuphea avigera var. pulcherrima]; DGAT1 (D9U3F8) [Echium pitardii]; DGAT1 (Q5UEM2) [Euonymus alatus]; DGAT1B (I1MSF2), DGAT1A (Q5GKZ7) (DGAT1A (Q5GKZ7): isozyme DGAT1A) [Glycine max]; DGAT2-1 (V5LV83), a (V5LV86) (DGAT2-1 (V5LV83): isozyme DGAT2-1) [Linum usitatissimum]; Dgat1 (Q9Z2A7) [Mus musculus]; DAGAT (Q9SEG9) [Nicotiana tabacum]; DGAT1 (Q6ED63) [Olea europaea]; DGAT2 (A1A442), DGAT (Q67C39) [Ricinus communis]; DGAT1 (M1E7W9) [Sesamum indicum]; DGAT2 (R9QY77) [Thraustochytrium aureum]; Q8RX96 [Tropaeolum majus]; DGAT2B (Q96UY1), DGAT2A (Q96UY2) [Umbelopsis ramanniana]; DGAT2 (Q0QJH9), DGAT1 (Q0QJI1) [Vernicia fordii]; DGAT1-2 (B0LF77) [Zea mays]
Natural substrates and products: acyl-CoA + 1,2-diacyl-sn-glycerol -> CoA + 1,2,3-triacylglycerol [Arabidopsis thaliana, Phaeodactylum tricornutum, Ricinus communis, Vernicia fordii, Arachis hypogaea, Glycine max, Nicotiana tabacum, Tropaeolum majus, Brassica napus, Olea europaea, Euonymus alatus, Sesamum indicum, Cuphea avigera, Echium pitardii, Linum usitatissimum, Zea mays, Boechera stricta]
Substrates and products: bifunctional wax synthase/DGAT, which predominantly catalyzes the formation of wax esters, cf. EC 2.3.1.75 [Arabidopsis thaliana]
Activators (+): PtdOH (a feedforward activator of plant DGAT1. PtdOH is suggested to aid in relieving possible autoinhibition by interacting with the N-terminal regulatory domain spanning the autoinhibitory motif and converts DGAT1 to a more active state that is also less sensitive to substrate inhibition) [Brassica napus]
Inhibitors (-): the intrinsically disordered region (IDR) of the N-terminal domain encompasses an autoinhibitory motif. Purified BnaDGAT1 can be phosphorylated and inactivated by SnRK1 [Brassica napus]
KM: the N-terminal regions of Brassica napus DGAT1 enzymes binds acyl-CoA in a sigmoidal fashion, suggesting positive cooperative binding [Brassica napus]
Function: evolution (the acyl-CoA-dependent formation of triacylglycerol (TAG) is performed by three DGAT gene families, DGAT1, DGAT2, and DGAT3, as well by the bifunctional enzyme WS/DGAT, that also shows wax synthase activity (EC 2.3.1.75)) [Phaeodactylum tricornutum, Arachis hypogaea, Arabidopsis thaliana, Boechera stricta]; evolution (the acyl-CoA-dependent formation of triacylglycerol (TAG) is performed by three DGAT gene families, DGAT1, DGAT2, and DGAT3, as well by the bifunctional enzyme WS/DGAT, that also shows wax synthase activity (EC 2.3.1.75). DGAT1 belongs to a family of enzymes named membrane-bound O-acyltransferases (MBOAT), which are proposed to have highly conserved arginine and histidine residues) [Ricinus communis, Vernicia fordii, Glycine max, Arabidopsis thaliana, Nicotiana tabacum, Tropaeolum majus, Brassica napus, Olea europaea, Euonymus alatus, Sesamum indicum, Cuphea avigera, Echium pitardii, Linum usitatissimum, Arachis hypogaea, Zea mays]; evolution (the acyl-CoA-dependent formation of triacylglycerol (TAG) is performed by three DGAT gene families, DGAT1, DGAT2, and DGAT3, as well by the bifunctional enzyme WS/DGAT, that also shows wax synthase activity (EC 2.3.1.75). DGAT2 is a member of the DGAT2/acyl-CoA:monoacylglycerol acyltransferase family, which also includes acyl-CoA:monoacylglycerol acyltransferases and wax synthases) [Vernicia fordii, Ricinus communis, Arabidopsis thaliana, Linum usitatissimum]; malfunction (DGAT1 overexpression during seed development in Brassica napus decreases the penalty on seed oil content caused by drought) [Brassica napus]; malfunction (enhanced DGAT1 expression leads to increased freezing tolerance in Arabidopsis thaliana, whereas DGAT1 deficient mutant lines are sensitive to freezing. The overexpression of DGAT1 with the mutated SnRK1 site translated to higher seed TAG levels in Arabidopsis thaliana when compared to an unmodified enzyme) [Arabidopsis thaliana]; metabolism (diacylglycerol acyltransferase (DGAT) catalyzes the last and committed step in the acyl-CoA-dependent biosynthesis of triacylglycerol (TAG), which appears to represent a bottleneck in oil accumulation in some oilseed species. Scheme for triacylglycerol (TAG) biosynthesis in developing seeds of oleaginous higher plants. Specific role of DGAT (EC 2.3.1.20) and PDAT (EC 2.3.1.158) genes in fatty acid biosynthesis, regulation, overview. DGAT catalyzes the final acylation of the sn-3 position of 1,2-diacyl-sn-glycerol (sn-1,2-DAG) to form TAG, which is the committed step in acyl-CoA-dependent TAG biosynthesis. TAG can also be synthesized through acyl-CoA-independent pathways via the catalytic action of PDAT, which catalyzes the transfer of an acyl moiety from the sn-2 position of phosphatidylcholine (PtdCho) to the sn-3 position of sn-1,2-DAG to yield TAG) [Ricinus communis, Vernicia fordii, Arachis hypogaea, Glycine max, Tropaeolum majus, Brassica napus, Olea europaea, Euonymus alatus, Sesamum indicum, Cuphea avigera, Arabidopsis thaliana, Echium pitardii, Linum usitatissimum, Boechera stricta]; metabolism (diacylglycerol acyltransferase (DGAT) catalyzes the last and committed step in the acyl-CoA-dependent biosynthesis of triacylglycerol (TAG), which appears to represent a bottleneck in oil accumulation in some oilseed species. Scheme for triacylglycerol (TAG) biosynthesis in developing seeds of oleaginous higher plants. Specific role of DGAT (EC 2.3.1.20) and PDAT (EC 2.3.1.158) genes in fatty acid biosynthesis, regulation, overview. DGAT catalyzes the final acylation of the sn-3 position of 1,2-diacyl-sn-glycerol (sn-1,2-DAG) to form TAG, which is the committed step in acyl-CoA-dependent TAG biosynthesis. TAG can also be synthesized through acyl-CoA-independent pathways via the catalytic action of PDAT, which catalyzes the transfer of an acyl moiety from the sn-2 position of phosphatidylcholine (PtdCho) to the sn-3 position of sn-1,2-DAG to yield TAG. Involvement of DGAT3 in TAG biosynthesis in microalgae and diatoms confirmed by heterologous expression in Saccharomyces cerevisiae TAG-deficient mutant strain H1246) [Phaeodactylum tricornutum]